Caption: Canonical pathway underlines genes involved in inflammatory cytokines signalisation from the primary/secondary response comparison (PM8-MM8). We compared the secondary infection to the single ones. Green colour shows down regulated genes in the MM8 (secondary response) condition versus PM8 (primary response). Red colour shows up regulated genes in the MM8 (secondary response) condition versus PM8 (primary response).
Paper: Pathway results from the chicken data set using GOTM, Pathway Studio and Ingenuity softwares. Agnès Bonnet, et al. BMC Proc. 2009;3(Suppl 4):S11-S11. PMC2712741, F2
Pathway figure: Canonical pathway underlines genes involved in inflammatory cytokines signalisation from the primary/secondary response comparison (PM8-MM8)
